Nuclear erythroid 2-related factor 2 (Nrf2)/Kelch-like ECH-associated protein 1 (Keap1) signalling pathway and its downstream target effects
Targeting Nrf2 for the treatment of Duchenne Muscular Dystrophy. Stephanie Kourakis, et al. Redox Biol. 2021 Jan;38:101803. PMC7695875, F1

Nuclear erythroid 2-related factor 2 (Nrf2)/Kelch-like ECH-associated protein 1 (Keap1) signalling pathway and its downstream target effects. Under normal conditions, transcription factor Nrf2 is sequestered and degraded in the cytoplasm by its repressor Keap1 and proteosomal degradation, respectively. Activation of Nrf2 in response to stress signals such as reactive oxygen species (ROS) results in partial or complete dissociation of Nrf2 from Keap1. This allows dissociated or newly synthesised Nrf2 and its stabilizer protein DJ-1 to bypass Keap1, which is sequestered by p62, and translocate into the nucleus. Upon nuclear translocation, Nrf2 binds to the antioxidant response element (ARE) modulating the expression of an array of defensive genes including those that encode Phase II detoxifying enzymes such as superoxide dismutase (SOD), nicotinamide adenine dinucleotide phosphate quinone oxidoreductase 1 (NQO1), catalase (CAT) and heme oxygenase-1 (HO-1). This constitutes the endogenous antioxidant response. The activation of Nrf2 leads to broad downstream effects aside from detoxification and cellular defence against potentially harmful ROS, including calcium handling, mitohormesis (including biogenesis, maintenance and function), anti-inflammation (including suppression of pro-inflammatory cytokines), stem cell regeneration (i.e. satellite cell proliferation) and protein protection and homeostasis (namely, autophagy and heat shock protein expression). Nrf2 can amplify its own activation pathway by increasing p62 expression, which targets Keap1 and promotes degradation of the p62-Keap1 aggregate through autophagy. Created with BioRender.com

Text mining of the figure suggests these Homo sapiens genes: KEAP1, PARK7
